Left side:
- a 1,2-diacyl-sn-glycero-3-phospho-(1'-sn-glycerol) [1,2-diacyl-sn-glycero-3-phospho-(1'-sn-glycerol)(1−)]: CHEBI:64716; formula C8H12O10PR2, charge -1; SMILES *C(=O)OC[C@H](COP(=O)([O-])OC[C@@H](O)CO)OC(*)=O
- H2O [water]: CHEBI:15377; formula H2O, charge 0; SMILES O
Right side:
- 1-acyl-sn-glycero-3-phospho-(1'-sn-glycerol) [1-acyl-sn-glycero-3-phospho-(1'-sn-glycerol)(1−)]: CHEBI:64840; formula C7H13O9PR, charge -1; SMILES *C(=O)OC[C@@H](O)COP(=O)([O-])OC[C@@H](O)CO
- a fatty acid [fatty acid anion]: CHEBI:28868; formula CO2R, charge -1; SMILES *C(=O)[O-]
- H(+) [hydron]: CHEBI:15378; formula H, charge 1; SMILES [H+]
Reaction SMILES (left to right): *C(=O)OC[C@H](COP(=O)([O-])OC[C@@H](O)CO)OC(*)=O.[H]O[H]>>*C(=O)OC[C@@H](O)COP(=O)([O-])OC[C@@H](O)CO.*C(=O)[O-].[H+]
Status: approved, chemically balanced.

Enzymes curated in Swiss-Prot (5 proteins, 5 organisms):
- Homo sapiens (Human): PLA2G15, Lysosomal phospholipase A and acyltransferase (Q8NCC3; physiological direction left-to-right; experimental; PMID:36823305)
- Bos taurus (Bovine): PLA2G15, Lysosomal phospholipase A and acyltransferase (Q8WMP9; physiological direction left-to-right; by similarity)
- Canis lupus familiaris (Dog) (Canis familiaris): PLA2G15, Lysosomal phospholipase A and acyltransferase (Q6XPZ3; physiological direction left-to-right; by similarity)
- Mus musculus (Mouse): Pla2g15, Lysosomal phospholipase A and acyltransferase (Q8VEB4; physiological direction left-to-right; by similarity)
- Rattus norvegicus (Rat): Pla2g15, Lysosomal phospholipase A and acyltransferase (Q675A5; physiological direction left-to-right; by similarity)

Literature: PMID:11112443, PMID:9442064, PMID:10455175

These participants make up RHEA:44416: a 1,2-diacyl-sn-glycero-3-phospho-(1'-sn-glycerol) + H2O = 1-acyl-sn-glycero-3-phospho-(1'-sn-glycerol) + a fatty acid + H(+)
Specific form of: a glycerophospholipid + H2O = a 1-acyl-sn-glycero-3-phospholipid + a fatty acid + H(+) (RHEA:67420)
General form of 1 reaction(s):
- 1-hexadecanoyl-2-(9Z-octadecenoyl)-sn-glycero-3-phospho-(1'-sn-glycerol) + H2O = 1-hexadecanoyl-sn-glycero-3-phospho-(1'-sn-glycerol) + (9Z)-octadecenoate + H(+) (RHEA:40919)
